Organism: Methanothrix thermoacetophila (strain DSM 6194 / JCM 14653 / NBRC 101360 / PT) (Methanosaeta thermophila)

Sub-pathway: AMP from ADP
Step 1 of 1: Adenylate kinase, gene adk (Mthe_1504), UniProt A0B9A2, EC 2.7.4.3
  AMP + ATP = 2 ADP [RHEA:12973]
  Location: Cytoplasm
  Evidence for the pathway: by sequence model

Pathway: AMP biosynthesis via salvage pathway (purine metabolism) in Methanothrix thermoacetophila (strain DSM 6194 / JCM 14653 / NBRC 101360 / PT) (Methanosaeta thermophila).
